SphR regulon
Trichodesmium erythraeum IMS101, RegPrecise 3

Biological process: Phosphate metabolism
Effector: Inorganic phosphate
Regulator family: OmpR
Regulator locus tag: Tery_2902
Regulog: SphR - Cyanobacteria
Regulator type: Transcription factor
Regulation mode: repressor (activator)
Size: 12 genes in 11 operons
Method: comparative genomics reconstruction; positions are relative to the first gene's start codon

Regulated operons:
- spoT. Site: AATAAACT-(3)-ATTTGATA-(3)-ATTAACTC at -43 (score 7.8). Genes: spoT (Tery_2653): Guanosine-3',5'-bis(diphosphate) 3'-diphosphatase (EC 3.1.7.2).
- SYNPCC7002_A1357. Site: CTTATTAT-(3)-AATTATTT-(3)-ATTTAGCT at -395 (score 7). Genes: SYNPCC7002_A1357 (Tery_4322): Conserved hypothetical protein.
- purF. Site: GTTAAGGA-(3)-CTTAAAGT-(3)-TTTAAGCT at -97 (score 8.3). Genes: purF (Tery_3699): Amidophosphoribosyltransferase (EC 2.4.2.14).
- fbp. Site: TTTTAGAT-(3)-GTTTTTGT-(3)-CATTATCA at -336 (score 6.5). Genes: fbp (Tery_0682): Fructose 1,6-bisphosphatase I (EC 3.1.3.11).
- pstS. Site: TTTGATAT-(3)-TTTAACCT-(3)-CTTAATCT at -192 (score 9.7). Genes: pstS (Tery_3534): Phosphate ABC transporter, substrate-binding protein.
- SYNPCC7002_A2263. Site: GATAAGAT-(3)-ATTAACCT-(3)-GTTTGCTA at -208 (score 7.5). Genes: SYNPCC7002_A2263 (Tery_2568): Conserved hypothetical protein.
- rsbU. Site: TTAAAACT-(3)-CTTAATCT-(3)-ACTAACTC at -250 (score 8.3). Genes: rsbU (Tery_0739): Protein serine/threonine phosphatase.
- rpaA. Site: CTTGACAA-(3)-AATAAATT-(3)-GTTAAAGA at -158 (score 7). Genes: rpaA (Tery_4937): Transcription regulator, OmpR family.
- SYNPCC7002_A0979. Site: ATTAACCA-(3)-ATTGAATT-(3)-ATTGACTT at -309 (score 8.3). Genes: SYNPCC7002_A0979 (Tery_0954): Transcription regulator, OmpR family.
- sphR. Site: GATAACCC-(3)-GTTAACCT-(3)-CTTAACCT at -365 (score 10.4). Genes: sphR (Tery_2902): Phosphate metabolism transcription regulator, OmpR family.
- ndbB-yjjG. Site: TTTTAATA-(3)-AATTACCC-(3)-CTTAGCCT at -342 (score 7.8). Genes: ndbB (Tery_3661): Type 2 NADH dehydrogenase; yjjG (Tery_3660): HAD-superfamily hydrolase, subfamily IA, variant 1.
